Automatic matches of the figure's words to Homo sapiens gene names (unchecked): PRB3, SRGN, MIF, AMH, S100A8, S100A9, MATN1, KRIT1, CCM2, PDCD10, NPTXR, PGRMC1, MMP1, MMP2, MMP3, MMP7, MMP8, MMP9, MMP10, MMP11, MMP12, MMP13, MMP14, MMP15, MMP16, MMP17, MMP19, MMP20, MMP21, MMP23B, MMP24, MMP25, MMP26, MMP27, MMP28

Caption: Diagram demonstrating CmPn/CmP signaling network (largest square) where the CSC (CCM signaling complex, CSC square) couples both classic nPR (classic PRG action) and non-classic mPR (non-classic PRG action) signaling to exert their influence on the performance of vascular ECs. Multiple small circles within CCM2 indicates its essential role with binding status with both CCM1 and CCM3, through its multiple alternative spliced isoforms. Dual-directional arrows indicate bi-directional effects; bold green arrows indicate eventual effects of the CmPn/CmP signaling network on vascular angiogenesis, including neovascularization and dynamic regulation of the blood vessel barrier. Within the green frame of the CmPn/CmP signaling network, dark-blue arrows and frames are major components of the network, while light-blue circles are downstream cellular events modulated by the network. Plus symbol (+) indicates positive impact while minus symbol (−) for negative effect. Within the CSC, light-brown circles represent key components: CCM1, CCM2, and CCM3. The signaling pathway colored in red is important for BBB integrity. As mentioned in the article, this signaling network also affects the preservation of the blood–brain barrier (BBB) and neurovascular unit (NVU), both of which are essential for maintaining BBB integrity.
Paper: CmPn/CmP Signaling Networks in the Maintenance of the Blood Vessel Barrier. Revathi Gnanasekaran, et al. J Pers Med. 2023 May;13(5). PMC10222701, F1
Pathway figure: CmPn/CmP Signaling Networks in the Maintenance of the Blood Vessel Barrier
